Organism: Homo sapiens
Source: PhosphoSitePlus regulatory sites

Modified sites with a known effect (6):
- Y590 phosphorylation: RFSPYEWyNPHPCNP | domain Lig_chan | function: activity, induced; receptor internalization, induced; protein conformation | process: endocytosis, induced | note: activation of JNK3?c-Jun signaling. | PMID 25201974
- S846 phosphorylation: VGEFLYKsKKNAQLE | function: sumoylation; intracellular localization; phosphorylation; palmitoylation | process: endocytosis, altered | note: palmitoylation maintains surface expression and regulates agonist -induced internalisation | PMID 37868810
- C858 palmitoylation: QLEKRSFcSAMVEEL | function: sumoylation; intracellular localization; phosphorylation; palmitoylation | process: endocytosis, altered | note: palmitoylation maintains surface expression and regulates agonist -induced internalisation | PMID 37868810
- S868 phosphorylation: MVEELRMsLKCQRRL | function: sumoylation; receptor internalization, induced; receptor recycling, induced; intracellular localization; phosphorylation; palmitoylation | process: neural plasticity; endocytosis, altered | note: PMA induced colocalization with EEA1 and TfR, and S868 phosphorylation  increases  recycling  of  GluKR6 ; palmitoylation maintains surface expression and regulates agonist -induced internalisation; long-term depression (LTD) of KAR receptor mediated synaptic transmission | PMID 22522402; 37868810
- C871 palmitoylation: ELRMSLKcQRRLKHK | function: sumoylation; intracellular localization; phosphorylation; palmitoylation | process: endocytosis, altered | note: palmitoylation maintains surface expression and regulates agonist -induced internalisation | PMID 37868810
- K886 sumoylation: PQAPVIVkTEEVINM | function: sumoylation; receptor internalization, induced; intracellular localization; phosphorylation; palmitoylation | process: neural plasticity; endocytosis, altered | note: palmitoylation maintains surface expression and regulates agonist -induced internalisation; long-term depression (LTD) of KAR receptor mediated synaptic transmission | PMID 22522402; 37868810

Protein: GRIK2 (glutamate ionotropic receptor kainate type subunit 2)
Protein type: Channel, calcium; Channel, ligand-gated; Membrane protein, integral; Membrane protein, multi-pass
UniProt: Q13002
